MNXR156075: Enoyl-CoA hydratase (20:5(2E,5Z,8Z,11Z,14Z))

Reaction: 3-hydroxy-(5Z,8Z,11Z,14Z)-eicosatetraenoyl-CoA = (2E,5Z,8Z,11Z,14Z)-eicosapentaenoyl-CoA + H2O
Not balanced or not checked.
Compounds:
- 3-hydroxy-(5Z,8Z,11Z,14Z)-eicosatetraenoyl-CoA (MNXM1091785; biggM:3heico581114coa)
- (2E,5Z,8Z,11Z,14Z)-eicosapentaenoyl-CoA (MNXM1092945; biggM:eico2581114coa)
- H2O (WATER; mnx:WATER), H2O, charge 0, SMILES [H]O[H]

The same reaction in each source database:
- BiGG ECH205_2E5Z8Z11Z14Z_x (Enoyl-CoA hydratase (20:5(2E,5Z,8Z,11Z,14Z))): 3-hydroxy-(5Z,8Z,11Z,14Z)-eicosatetraenoyl-CoA = H2O H2O + (2E,5Z,8Z,11Z,14Z)-eicosapentaenoyl-CoA
